L-2-aminoadipyl-[LYS2 peptidyl-carrier protein] (cpd42177) in ModelSEED biochemistry

Formed in:
- NADP + Allysine + ACP <=> NADPH + H+ + L-2-aminoadipyl-[LYS2 peptidyl-carrier protein] (rxn52373)
Consumed in:
- PPi + AMP + L-2-aminoadipyl-[LYS2 peptidyl-carrier protein] <=> ATP + L-2-Aminoadipate + ACP (rxn52372)